MNXR207140: reaction in the MetaNetX namespace

Reaction: L-citrulline [side 1] + L-ornithine [side 2] = L-citrulline [side 2] + L-ornithine [side 1]
Mass and charge balanced. Transport between compartments.
Compounds:
- L-citrulline (MNXM1582139; vmhM:citr_L), C6H13N3O3, charge 0, SMILES NC(=O)NCCC[C@H]([NH3+])C(=O)[O-]
- L-ornithine (MNXM741175; chebi:46911), C5H13N2O2, charge 1, SMILES [NH3+]CCC[C@H]([NH3+])C(=O)[O-]

The same reaction in each source database:
- VMH r0946: L-citrulline [cytosol] + Ornithine [extracellular] => Ornithine [cytosol] + L-citrulline [extracellular]
- VMH r0947: Ornithine [mitochondrion] + L-citrulline [cytosol] => Ornithine [cytosol] + L-citrulline [mitochondrion]
